Candidate Homo sapiens genes, from OCR of the figure and alias matching: CYP7A1, CYP8B1, CYP27A1, GCA, BAS, CYP7B1
Candidate Mus musculus genes, from OCR of the figure and alias matching: Cyp7a1, Cyp8b1, Cyp27a1, Gca, Bas, Cyp7b1, Tal, Bmca

Caption: Bile acid metabolism pathway. Bile acids are synthesized from cholesterol in the liver mainly by two pathways. The classical pathway is initiated by the rate-limiting enzyme, CYP7A1 that synthesizes the two primary bile acids in humans, CA and CDCA. CYP8B1 is required for CA synthesis along with the mitochondrial CYP27A1 that catalyzes a steroid side-chain oxidation. The alternative pathway is initiated by CYP27A1, followed by CYP7B1. After synthesis, the primary bile acids are conjugated to the amino acids taurine or glycine for biliary secretion. In the distal ileum and colon, gut bacteria deconjugates the conjugated bile acids, and bacterial 7α-dehydroxylase removes the 7α-hydroxyl group to convert CA and CDCA to the secondary bile acids DCA and LCA, respectively. The LCA as a high toxic bile acid is mostly excreted by feces. A small amount of LCA, which is recycled back into the liver, is subjected to sulfor conjugation at the 3–hydroxy position of sulfotransferase 2A1 (SULT2A1). Sulfoconjugated BAs are almost never reabsorbed by the most important transport proteins, and they are excreted from the body. Several other bacterial modifications are now known that result in the production of a no of different secondary BAs. The classical pathway is the major pathway for daily synthesis of about 80–90% of the bile acids in humans, whereas the alternative pathway synthesizes about 10–20%. Most bile acids (~95%) are reabsorbed in the ileum and transported via portal blood to the liver to inhibit bile acid synthesis. A small amount of bile acids (~5%) lost in feces is replenished by de novo synthesis. BA, Bile Acid; CA, Cholic Acid; CDCA, Chenodeoxycholic Acid; DCA, Deoxycholic Acid; FXR, Farnesoid X Receptor; GCA, Glycocholic Acid; GCDCA, Glycochenodeoxycholic Acid; GLCA, Glycolithocholic Acid; HCA, Hydroxycitric Acid; HDCA, Hyodeoxycholic Acid; LCA, Lithocholic Acid; MCA, Monocarboxylic Acid; TCA, Taurocholic Acid; TCDCA, Taurochenodeoxycholic Acid; UDCA, Ursodeoxycholic Acid.
Paper: Gut Microbiome-Linked Metabolites in the Pathobiology of Major Depression With or Without Anxiety—A Role for Bile Acids. Siamak MahmoudianDehkordi, et al. Front Neurosci. 2022;16:937906. PMC9350527, F1
Pathway figure: Gut Microbiome-Linked Metabolites in the Pathobiology of Major Depression With or Without Anxiety—A Role for Bile Acids
